ATC1 (SGD:S000002592)
GO-CAM causal activity model. Organism: Saccharomyces cerevisiae S288C.

Annotated activities:
- ATC1 acts in intracellular monoatomic cation homeostasis [mutant phenotype: PMID 10102375]
- ATC1 has no recorded molecular function [no data found: GO_REF:0000015]
- ATC1 acts in bipolar cellular bud site selection [mutant phenotype: PMID 11065362]
Other statements:
- ATC1 (located in cytoplasm) [high throughput direct assay: PMID 22842922]
- ATC1 (located in nucleus) [direct assay: PMID 10102375]